Pathway figure: Synthesis and metabolism of ADMA through the PRMT–DDAH–ADMA pathway
Paper: Plasma l-arginine levels distinguish pulmonary arterial hypertension from left ventricular systolic dysfunction. Anna Sandqvist, et al. Heart Vessels. 2018;33(3):255-263. PMC5847178, Fig. 1

Caption: Synthesis and metabolism of ADMA through the PRMT–DDAH–ADMA pathway. Methylation of arginine residues occurs through different isoenzymes of PRMT. ADMA is an inhibitor of NOS, leading to decrease NO production. ADMA is mainly metabolized by DDAH to l-citrulline and dimethylamine and partly via urinary excretion. ADMA asymmetric dimethylarginine, DDAH dimethylarginine dimethylaminohydrolase, ERA endothelin receptor antagonists, ET A/B endothelin receptor A/B, PDE5i phosphodiesterase type 5 inhibitors, PRMT protein arginine N-methyl transferases
